RHEA:71203: L-homoarginine(in) = L-homoarginine(out)

Participants:
- L-homoarginine [L-homoarginine(1+)] (inside): CHEBI:143006; formula C7H17N4O2, charge 1; SMILES NC(=[NH2+])NCCCC[C@H]([NH3+])C(=O)[O-]
- L-homoarginine [L-homoarginine(1+)] (outside): CHEBI:143006; formula C7H17N4O2, charge 1; SMILES NC(=[NH2+])NCCCC[C@H]([NH3+])C(=O)[O-]
Reaction SMILES (left to right): NC(=[NH2+])NCCCC[C@H]([NH3+])C(=O)[O-]>>NC(=[NH2+])NCCCC[C@H]([NH3+])C(=O)[O-]
Status: approved, transport across a membrane, chemically balanced.
Cross-references: Reactome R-HSA-8959781.3

Enzymes curated in Swiss-Prot (14 proteins, 8 organisms):
- Homo sapiens (Human): SLC7A1, High affinity cationic amino acid transporter 1 (P30825; by similarity); SLC7A2, Cationic amino acid transporter 2 (P52569; experimental; PMID:28684763); SLCO4C1, Solute carrier organic anion transporter family member 4C1 (Q6ZQN7; experimental; PMID:30865704)
- Mus musculus (Mouse): Slc7a2, Cationic amino acid transporter 2 (P18581; by similarity); Slc7a1, High affinity cationic amino acid transporter 1 (Q09143; experimental; PMID:1652100); Slco4c1, Solute carrier organic anion transporter family member 4C1 (Q8BGD4; by similarity)
- Danio rerio (Zebrafish) (Brachydanio rerio): slc7a2, Cationic amino acid transporter 2 (Q5PR34; by similarity)
- Gallus gallus (Chicken): SLC7A2, Cationic amino acid transporter 2 (B3TP03; by similarity)
- Pongo abelii (Sumatran orangutan) (Pongo pygmaeus abelii): SLCO4C1, Solute carrier organic anion transporter family member 4C1 (Q5RFF0; by similarity)
- Rattus norvegicus (Rat): Slc7a2, Cationic amino acid transporter 2 (B5D5N9; by similarity); Slc7a1, High affinity cationic amino acid transporter 1 (P30823; by similarity); Slco4c1, Solute carrier organic anion transporter family member 4C1 (Q71MB6; by similarity)
- Sus scrofa (Pig): SLC7A2, Cationic amino acid transporter 2 (A8I499; by similarity)
- Xenopus laevis (African clawed frog): slc7a2, Cationic amino acid transporter 2 (Q6DCE8; by similarity)

Literature: PMID:28684763, PMID:1652100, PMID:30865704
